Aaas mouse PMID:29362278
GO-CAM causal activity model. Organism: Mus musculus.

Activities:
1. activity of Aaas [mutant phenotype: PMID 29362278]
   is causally upstream of or within response to oxidative stress [mutant phenotype: PMID 29362278]

2. activity of Aaas [mutant phenotype: PMID 29362278]
   is causally upstream of or within glutathione metabolic process [mutant phenotype: PMID 29362278]

3. activity of Aaas [mutant phenotype: PMID 29362278]
   is causally upstream of or within multicellular organism growth [mutant phenotype: PMID 29362278]

Gene products: Aaas